cypemycin cysteine dehydrogenase (decarboxylating)
KEGG ortholog K21818
Symbol: cypD
EC: 1.3.99.36

Functional classification
KEGG Orthology (KO) > Not Included in Pathway or Brite > Unclassified: metabolism > Enzymes with EC numbers
Enzymes > 1. Oxidoreductases > 1.3  Acting on the CH-CH group of donors > 1.3.99  With unknown physiological acceptors > 1.3.99.36  cypemycin cysteine dehydrogenase (decarboxylating)

References
Claesen J and Bibb M. Genome mining and genetic analysis of cypemycin biosynthesis reveal an unusual class of posttranslationally modified peptides. Proc Natl Acad Sci U S A 107:16297-302 (2010) doi:10.1073/pnas.1008608107
